Synthesis de novo and metabolism of inosine monophosphate in purine metabolic pathway
CircACLY regulates proliferation, differentiation, and apoptosis of Jingyuan chicken myoblasts by sponging gga-miR-6660-3P. Ruimin Ma, et al. J Anim Sci. 2026;104(NA). PMC12988482, F11

Synthesis de novo and metabolism of inosine monophosphate in purine metabolic pathway. A) Purine metabolic pathway. B) Inosine monophosphate metabolism
